Organism: Homo sapiens
Source: CollecTRI
Content: signed transcription factor to target gene interactions collected from curated and text-mined resources

Targets with no sign in the literature, counted as activated by default (3):
- BMP10 (bone morphogenetic protein 10): ExTRI; PMID 22992950
- KCND2 (potassium voltage-gated channel subfamily D member 2): ExTRI, GEREDB, NTNU curated, SIGNOR; PMID 16239150, 18815185
- IRX4 (iroquois homeobox 4): ExTRI; PMID 18815185

Transcription factor: IRX5 (iroquois homeobox 5)
